MNXR122939: RXN-9690.c

Reaction: Sphondin = angelicin
Not balanced or not checked.

The same reaction in each source database:
- MetaCyc RXN-9690: angelicin = sphondin
- ModelSEED rxn25770 (RXN-9690.c): Angelicin = Sphondin
